MNXR156581: Lipopolysaccharide with a short O-antigenconsisting of 15 repeat unitsgroup O:8 export

Reaction: Extracellular lipopolysaccharide group O:8 with a short O antigen polysaccharide (MNXM1092201) [side 1] = Extracellular lipopolysaccharide group O:8 with a short O antigen polysaccharide (MNXM1092201) [side 2]
Mass and charge balanced. Transport between compartments.
Compounds:
- Extracellular lipopolysaccharide group O:8 with a short O antigen polysaccharide (MNXM1092201; biggM:LPS8_ST)

The same reaction in each source database:
- BiGG EX_LPS8_ST_e (Lipopolysaccharide with a short O-antigenconsisting of 15 repeat unitsgroup O:8 export): Extracellular lipopolysaccharide group O:8 with a short O antigen polysaccharide [model boundary] = Extracellular lipopolysaccharide group O:8 with a short O antigen polysaccharide [extracellular]
- BiGG LPS8TST (Lipopolysaccharide with a short O-antigen consisting of 15 repeat units group O:8 lpt translocase via ATP binding cassette): Extracellular lipopolysaccharide group O:8 with a short O antigen polysaccharide [extracellular] = Extracellular lipopolysaccharide group O:8 with a short O antigen polysaccharide [periplasm]
